# T-box(Phe) regulon

Organism: Paenibacillus sp. JDR-2
Source: RegPrecise 3
Regulator type: RNA regulatory element
Size: 2 genes in 1 operons
Method: comparative genomics reconstruction; positions are relative to the first gene's start codon

Regulated operons:
- pheS-pheT. Element: TGAAAGCTTTGATGG... at -314 (score 89.7). Genes: pheS (Pjdr2_1383): Phenylalanyl-tRNA synthetase alpha chain (EC 6.1.1.20); pheT (Pjdr2_1384): Phenylalanyl-tRNA synthetase beta chain (EC 6.1.1.20).

Biological process: Amino acid metabolism
Effector: Phe-tRNA
Regulator family: RF00230
Regulog: T-box(Phe) - Bacillales
